Organism: not recorded
EC: 2.7.2.3

Reactions catalysed
3-Phosphoglyceric acid + Adenosine triphosphate <=> Glyceric acid 1,3-biphosphate + Adenosine 3',5'-diphosphate + Hydrogen Ion

Enzyme or complex: Phosphoglycerate kinase (Solyc09g008130.2, UniProt K4CQK2)